plk4 (ZFIN:ZDB-GENE-030619-14)
Organism: Danio rerio
Type: Gene Ontology causal activity model

Annotated activities:
- plk4 acts causally upstream of or within centriole assembly [PMID 25344692]
- plk4 acts causally upstream of or within cilium assembly [PMID 25344692]
- plk4 acts causally upstream of or within developmental growth [PMID 25344692]